Organism: Pseudomonas paraeruginosa PA7
EC: 2.4.2.43

## Reactions catalysed
2 4-Amino-4-deoxy-α-L-arabinopyranosyl di-trans,octa-cis-undecaprenyl phosphate + (KDO)2-lipid A => 2 di-trans,octa-cis-undecaprenyl diphosphate + L-Ara4N-modified KDO2-Lipid A

## Function
Catalyzes the transfer of the L-Ara4N moiety of the glycolipid undecaprenyl phosphate-alpha-L-Ara4N to lipid A. The modified arabinose is attached to lipid A and is required for resistance to polymyxin and cationic antimicrobial peptides.

Enzyme or complex: 4-amino-4-deoxy-L-arabinose (L-Ara4N) transferase (Undecaprenyl phosphate-alpha-4-amino-4-deoxy-L-arabinose arabinosyl transferase, arnT, UniProt A6V1N8)